GBC hydrolysis and condensation to produce DIM and anticancer activity of DIM
Transcriptome reveals the role of ELONGATED HYPOCOTYL 5 in the regulation of glucosinolate metabolism in broccoli. Wenzheng Gao, et al. Food Chem (Oxf). 2025 Dec;11(NA). PMC12182320, F4

Pathway of GBC hydrolysis and condensation to produce DIM and anticancer activity of DIM. (A) Pathway of GBC hydrolysis and condensation to produce DIM. (B) Expression profile analysis of ESP and ESM1.Note: The compound structure diagram was obtained from KEGG (https://www.genome.jp/kegg/)

Candidate Homo sapiens genes, from OCR of the figure and alias matching: PTPRVP, SPESP1, PNRC1, PERCC1, ICAM4-AS1
